Pathway figure: Localization, intracellular trafficking, and signaling pathways of nucleic acid-sensing Toll-like receptors (TLRs)
Paper: Signaling Through Nucleic Acid Sensors and Their Roles in Inflammatory Diseases. Haruna Okude, et al. Front Immunol. 2020;11:625833. PMC7902034, F1
Automatic matches of the figure's words to Homo sapiens gene names (unchecked): TLR9, TLR3, TLR8, TLR7, MYD88, TRAF6, TRAF3, TBK1, IRF3, UNC93B1, IRF7
Automatic matches of the figure's words to Mus musculus gene names (unchecked): Tlr9, Tlr3, Tlr8, Tlr7, Myd88, Traf6, Traf3, Tbk1, Irf3, Apk, Unc93b1, Irf7

Caption: Localization, intracellular trafficking, and signaling pathways of nucleic acid-sensing Toll-like receptors (TLRs). TLR3, TLR7, TLR8, and TLR9 are synthesized in the endoplasmic reticulum (ER) and transported to endosomes via UNC93B1. Each TLR is transported to its destination [endosomes, endolysosomes, and lysosome-related organelles (LRO)] by individual mechanisms. TLR9 requires the AP-2 complex to translocate from the cell surface to endosomes, whereas TLR7 interacts with the AP-4 complex for direct trafficking to endosomes. Several endosomal proteases and endoribonucleases in endosomes/endolysosomes process TLRs and nucleic acids, respectively. Upon the recognition of cognate ligands, TLR7, TLR8, and TLR9 recruit MyD88 to activate downstream signaling pathways. MyD88 recruits IRAKs and TRAF6, which subsequently activate TAK1. Activated TAK1 leads to the activation of AP-1 through MAPK to initiate the transcription of proinflammatory cytokines. NF-κB is also activated by TAK1 and induces the production of proinflammatory cytokines. In pDCs, TLR7 and TLR9 in LRO induce the activation of IRF7 by forming a complex with TRAF6, TRAF3, IKKα; and IRF7, which results in the expression of type I IFNs. An AP-3 complex is required for the localization of TLR7 and TLR9 to LRO. TLR3 recruits TRIF to initiate downstream signaling pathway. TRIF recruits TRAF3 and TRAF6 to activate TBK1 and TAK1. Activated TBK1 induces type I IFNs through IRF3, and TAK1 induces proinflammatory cytokine production through NF-κB and AP-1.
